MIBiG BGC0001157: bottromycin A2

Organism: Streptomyces scabiei 87.22 (NCBI taxon 680198)
Biosynthetic class: ribosomal, RiPP (RiPP type Bottromycin; precursor peptide btmD, core GPVVVFDC)
Locus: FN554889.1, positions 6304534-6321700. Evidence linking the locus to the compound: Knock-out studies
Annotation: completeness complete, quality questionable.

The reference reporting the BGC (doi:10.1039/C2SC21190D) refers to the producer strain as 'Streptomyces scabies 87.22'.

Compounds
- bottromycin A2: C42H62N8O7S, 822.4462 Da; SMILES COC(=O)C[C@H](NC(=O)[C@@H](NC(=O)[C@@H](\N=C1/NCC(=O)N2CC[C@@H](C)[C@H]2C(=O)N[C@@H](C(C)C)C(=O)N[C@H]1C(C)(C)C)C(C)(C)C)[C@@H](C)C1=CC=CC=C1)C1=NC=CS1; bioactivity: antibacterial; database ids pubchem:3081434, chemspider:26365309

Genes, in cluster order
- btmM (SCAB_56591, CBG72685.1): putative cytosolic aminopeptidase. role: tailoring
- btmL (SCAB_56601, CBG72686.1): hypothetical protein. role: regulation (shown by knock-out)
- btmK (SCAB_56611, CBG72687.1): Radical SAM methyltransferase. role: tailoring (shown by knock-out); domains TIGR03975, Bottromycin_Methyltransferase_RRE
- btmJ (SCAB_56621, CBG72688.1): P450. role: tailoring; domains p450
- btmI (SCAB_56631, CBG72689.1): Putative hydrolase
- btmH (SCAB_56641, CBG72690.1): Putative hydrolase. predicted role: biosynthetic; domains botH, PF00561
- btmG (SCAB_56651, CBG72691.1): Radical SAM methyltransferase. role: tailoring (shown by knock-out); domains TIGR03975, Bottromycin_Methyltransferase_RRE
- btmF (SCAB_56661, CBG72692.1): YcaO domain protein. role: tailoring; domains YcaO
- btmE (SCAB_56671, CBG72693.1): YcaO domain protein. role: tailoring; domains YcaO
- btmD (SCAB_56681, CBG72694.1): Precursor peptide. role: scaffold biosynthesis (shown by knock-out)
- btmC (SCAB_56691, CBG72695.1): Radical SAM methyltransferase. role: tailoring; domains TIGR03975, Bottromycin_Methyltransferase_RRE
- btmB (SCAB_56701, CBG72696.1): Methyltransferase. role: tailoring
- btmA (SCAB_56711, CBG72697.1): Major facilitator superfamily protein. role: transport

References: PMID 19115340, PMID 770464, doi:10.1039/C2SC21190D, doi:10.1039/D0NP00097C